8-Bromo Cyclic Adenosine Monophosphate
Mus musculus, Comparative Toxicogenomics Database, MeSH D015124

8-Bromo Cyclic Adenosine Monophosphate results in increased expression of mRNA:
- Cyp11a1, Cyp17a1, Hsd3b1 (PMID 21726595)
- Esrra, Sirt3 (PMID 23166782)
- Cldn5 (PMID 20711499)
- Srd5a1 (PMID 24014645)
- Star (PMID 15713539)
- Vegfa (PMID 10788502)

8-Bromo Cyclic Adenosine Monophosphate results in increased expression of protein:
- Cyp11a1, Cyp17a1, Hsd3b1, Nr4a1 (PMID 21726595)
- Cidec (PMID 21097823)
- Fdxr (PMID 24740604)
- Slc26a4 (PMID 22811483)
- Star (PMID 15713539)

8-Bromo Cyclic Adenosine Monophosphate results in decreased expression of mRNA:
- Cxcl12 (PMID 20711499)

8-Bromo Cyclic Adenosine Monophosphate results in decreased expression of protein:
- Fdxr (PMID 34768887)

8-Bromo Cyclic Adenosine Monophosphate results in decreased activity of protein:
- Lpl (PMID 9414485)

Interactions in context:
- [monobutyryl cyclic AMP co-treated with 8-Bromo Cyclic Adenosine Monophosphate] results in increased expression of AR mRNA (PMID 18467523)
- naphthol AS-E phosphate inhibits the reaction [[monobutyryl cyclic AMP co-treated with 8-Bromo Cyclic Adenosine Monophosphate] results in increased expression of AR mRNA] (PMID 18467523)
- 8-Bromo Cyclic Adenosine Monophosphate inhibits the reaction [Reactive Oxygen Species results in increased expression of CCL5 mRNA] (PMID 10495789)
- 8-Bromo Cyclic Adenosine Monophosphate inhibits the reaction [TNF protein results in increased expression of CCL5 mRNA] (PMID 10495789)
- [monobutyryl cyclic AMP co-treated with 8-Bromo Cyclic Adenosine Monophosphate] results in increased phosphorylation of CREB1 protein (PMID 18467523)
- 2,2',4,4'-tetrahydroxybenzophenone inhibits the reaction [8-Bromo Cyclic Adenosine Monophosphate results in increased expression of CYP11A1 mRNA] (PMID 21726595)
- 2,2',4,4'-tetrahydroxybenzophenone inhibits the reaction [8-Bromo Cyclic Adenosine Monophosphate results in increased expression of CYP11A1 protein] (PMID 21726595)
- 2,2',4,4'-tetrahydroxybenzophenone inhibits the reaction [Triiodothyronine promotes the reaction [8-Bromo Cyclic Adenosine Monophosphate results in increased expression of CYP11A1 mRNA]] (PMID 21726595)
- 2,2',4,4'-tetrahydroxybenzophenone inhibits the reaction [Triiodothyronine promotes the reaction [8-Bromo Cyclic Adenosine Monophosphate results in increased expression of CYP11A1 protein]] (PMID 21726595)
- Hydrocarbons, Chlorinated inhibits the reaction [8-Bromo Cyclic Adenosine Monophosphate results in increased expression of CYP11A1 protein] (PMID 24740604)
- [NR5A1 protein co-treated with 20-hydroxycholesterol co-treated with Tretinoin co-treated with 8-Bromo Cyclic Adenosine Monophosphate] results in increased expression of CYP11A1 mRNA (PMID 21610156)
- [NR5A1 protein co-treated with 8-Bromo Cyclic Adenosine Monophosphate] results in increased expression of CYP11A1 mRNA (PMID 21610156)
- THRA mutant form inhibits the reaction [2,2',4,4'-tetrahydroxybenzophenone inhibits the reaction [8-Bromo Cyclic Adenosine Monophosphate results in increased expression of CYP11A1 mRNA]] (PMID 21726595)
- Triiodothyronine promotes the reaction [8-Bromo Cyclic Adenosine Monophosphate results in increased expression of CYP11A1 mRNA] (PMID 21726595)
- Triiodothyronine promotes the reaction [8-Bromo Cyclic Adenosine Monophosphate results in increased expression of CYP11A1 protein] (PMID 21726595)
- [NR5A1 protein co-treated with 8-Bromo Cyclic Adenosine Monophosphate] results in increased expression of CYP11B1 mRNA (PMID 21610156)
- 2,2',4,4'-tetrahydroxybenzophenone inhibits the reaction [8-Bromo Cyclic Adenosine Monophosphate results in increased expression of CYP17A1 mRNA] (PMID 21726595)
- 2,2',4,4'-tetrahydroxybenzophenone inhibits the reaction [8-Bromo Cyclic Adenosine Monophosphate results in increased expression of CYP17A1 protein] (PMID 21726595)
- 2,2',4,4'-tetrahydroxybenzophenone inhibits the reaction [Triiodothyronine promotes the reaction [8-Bromo Cyclic Adenosine Monophosphate results in increased expression of CYP17A1 mRNA]] (PMID 21726595)
- 2,2',4,4'-tetrahydroxybenzophenone inhibits the reaction [Triiodothyronine promotes the reaction [8-Bromo Cyclic Adenosine Monophosphate results in increased expression of CYP17A1 protein]] (PMID 21726595)
- [NR5A1 protein co-treated with 8-Bromo Cyclic Adenosine Monophosphate] results in increased expression of CYP17A1 mRNA (PMID 21610156)
- THRA mutant form inhibits the reaction [2,2',4,4'-tetrahydroxybenzophenone inhibits the reaction [8-Bromo Cyclic Adenosine Monophosphate results in increased expression of CYP17A1 mRNA]] (PMID 21726595)
- Triiodothyronine promotes the reaction [8-Bromo Cyclic Adenosine Monophosphate results in increased expression of CYP17A1 mRNA] (PMID 21726595)
- Triiodothyronine promotes the reaction [8-Bromo Cyclic Adenosine Monophosphate results in increased expression of CYP17A1 protein] (PMID 21726595)
- [NR5A1 protein co-treated with 8-Bromo Cyclic Adenosine Monophosphate] results in increased expression of CYP19A1 mRNA (PMID 21610156)
- [NR5A1 protein co-treated with 8-Bromo Cyclic Adenosine Monophosphate] results in increased expression of CYP21A1 mRNA (PMID 21610156)
- [monobutyryl cyclic AMP co-treated with 8-Bromo Cyclic Adenosine Monophosphate] results in increased expression of CYP51 mRNA (PMID 18467523)
- [monobutyryl cyclic AMP co-treated with 8-Bromo Cyclic Adenosine Monophosphate] results in increased expression of CYP51 protein (PMID 18467523)
- naphthol AS-E phosphate inhibits the reaction [[monobutyryl cyclic AMP co-treated with 8-Bromo Cyclic Adenosine Monophosphate] results in increased expression of CYP51 mRNA] (PMID 18467523)
- naphthol AS-E phosphate inhibits the reaction [[monobutyryl cyclic AMP co-treated with 8-Bromo Cyclic Adenosine Monophosphate] results in increased expression of CYP51 protein] (PMID 18467523)
- EGF protein inhibits the reaction [naphthol AS-E phosphate inhibits the reaction [[monobutyryl cyclic AMP co-treated with 8-Bromo Cyclic Adenosine Monophosphate] results in increased phosphorylation of and results in increased activity of MAPK1 protein]] (PMID 18467523)
- EGF protein inhibits the reaction [naphthol AS-E phosphate inhibits the reaction [[monobutyryl cyclic AMP co-treated with 8-Bromo Cyclic Adenosine Monophosphate] results in increased phosphorylation of and results in increased activity of MAPK3 protein]] (PMID 18467523)
- Hydrocarbons, Chlorinated inhibits the reaction [8-Bromo Cyclic Adenosine Monophosphate results in increased expression of FDXR protein] (PMID 24740604)
- mono-(2-ethylhexyl)phthalate promotes the reaction [8-Bromo Cyclic Adenosine Monophosphate results in decreased expression of FDXR protein] (PMID 34768887)
- [NR5A1 protein co-treated with 8-Bromo Cyclic Adenosine Monophosphate] affects the expression of HSD17B2 mRNA (PMID 21610156)
- 2,2',4,4'-tetrahydroxybenzophenone promotes the reaction [8-Bromo Cyclic Adenosine Monophosphate results in increased expression of HSD3B1 mRNA] (PMID 21726595)
- THRA mutant form inhibits the reaction [2,2',4,4'-tetrahydroxybenzophenone promotes the reaction [8-Bromo Cyclic Adenosine Monophosphate results in increased expression of HSD3B1 mRNA]] (PMID 21726595)
- Triiodothyronine inhibits the reaction [8-Bromo Cyclic Adenosine Monophosphate results in increased expression of HSD3B1 mRNA] (PMID 21726595)
- 8-Bromo Cyclic Adenosine Monophosphate inhibits the reaction [Reactive Oxygen Species results in increased expression of ICAM1 mRNA] (PMID 10495789)
- 8-Bromo Cyclic Adenosine Monophosphate inhibits the reaction [TNF protein results in increased expression of ICAM1 mRNA] (PMID 10495789)
- 8-Bromo Cyclic Adenosine Monophosphate results in increased expression of and results in increased phosphorylation of JUN protein (PMID 28697429)
- [NR5A1 protein co-treated with LIF protein co-treated with 8-Bromo Cyclic Adenosine Monophosphate co-treated with Tretinoin] results in increased abundance of Progesterone (PMID 21610156)
- azalanstat inhibits the reaction [[monobutyryl cyclic AMP co-treated with 8-Bromo Cyclic Adenosine Monophosphate] results in increased phosphorylation of and results in increased activity of MAPK1 protein] (PMID 18467523)
- [monobutyryl cyclic AMP co-treated with 8-Bromo Cyclic Adenosine Monophosphate] results in increased phosphorylation of and results in increased activity of MAPK1 protein (PMID 18467523)
- naphthol AS-E phosphate inhibits the reaction [[monobutyryl cyclic AMP co-treated with 8-Bromo Cyclic Adenosine Monophosphate] results in increased phosphorylation of and results in increased activity of MAPK1 protein] (PMID 18467523)
- azalanstat inhibits the reaction [[monobutyryl cyclic AMP co-treated with 8-Bromo Cyclic Adenosine Monophosphate] results in increased phosphorylation of and results in increased activity of MAPK3 protein] (PMID 18467523)
- [monobutyryl cyclic AMP co-treated with 8-Bromo Cyclic Adenosine Monophosphate] results in increased phosphorylation of and results in increased activity of MAPK3 protein (PMID 18467523)
- naphthol AS-E phosphate inhibits the reaction [[monobutyryl cyclic AMP co-treated with 8-Bromo Cyclic Adenosine Monophosphate] results in increased phosphorylation of and results in increased activity of MAPK3 protein] (PMID 18467523)
- [20-hydroxycholesterol co-treated with Tretinoin co-treated with 8-Bromo Cyclic Adenosine Monophosphate] promotes the reaction [NR5A1 protein binds to MC2R promoter] (PMID 21610156)
- [NR5A1 protein co-treated with 20-hydroxycholesterol co-treated with Tretinoin co-treated with 8-Bromo Cyclic Adenosine Monophosphate] results in increased abundance of Progesterone (PMID 21610156)
- [NR5A1 protein co-treated with 8-Bromo Cyclic Adenosine Monophosphate] results in increased abundance of Estradiol (PMID 21610156)
- [NR5A1 protein co-treated with 8-Bromo Cyclic Adenosine Monophosphate] results in increased abundance of Progesterone (PMID 21610156)
- [NR5A1 protein co-treated with 8-Bromo Cyclic Adenosine Monophosphate] results in increased abundance of Testosterone (PMID 21610156)
- [monobutyryl cyclic AMP co-treated with 8-Bromo Cyclic Adenosine Monophosphate] results in increased expression of PRKAR2B protein (PMID 18467523)
- 8-Bromo Cyclic Adenosine Monophosphate inhibits the reaction [HU 211 results in increased phosphorylation of PTK2 protein] (PMID 12163181)
- 2,2',4,4'-tetrahydroxybenzophenone promotes the reaction [8-Bromo Cyclic Adenosine Monophosphate results in increased expression of STAR mRNA] (PMID 21726595)
- 8-Bromo Cyclic Adenosine Monophosphate promotes the reaction [sodium arsenite results in increased expression of STAR mRNA] (PMID 15713539)
- 8-Bromo Cyclic Adenosine Monophosphate promotes the reaction [sodium arsenite results in increased expression of STAR protein] (PMID 15713539)
- Anisomycin promotes the reaction [8-Bromo Cyclic Adenosine Monophosphate results in increased expression of STAR mRNA] (PMID 15713539)
- Dantrolene inhibits the reaction [8-Bromo Cyclic Adenosine Monophosphate results in increased expression of STAR mRNA] (PMID 23183170)
- Hydrocarbons, Chlorinated inhibits the reaction [8-Bromo Cyclic Adenosine Monophosphate results in increased expression of STAR protein] (PMID 24740604)
- mono-(2-ethylhexyl)phthalate inhibits the reaction [8-Bromo Cyclic Adenosine Monophosphate results in increased expression of STAR mRNA] (PMID 34768887)
- Ryanodine inhibits the reaction [8-Bromo Cyclic Adenosine Monophosphate results in increased expression of STAR mRNA] (PMID 23183170)
- SB 203580 promotes the reaction [8-Bromo Cyclic Adenosine Monophosphate results in increased expression of STAR mRNA] (PMID 15713539)
- SB 203580 promotes the reaction [8-Bromo Cyclic Adenosine Monophosphate results in increased expression of STAR protein] (PMID 15713539)
- sodium arsenite promotes the reaction [8-Bromo Cyclic Adenosine Monophosphate results in increased expression of STAR mRNA] (PMID 15713539)
- sodium arsenite promotes the reaction [8-Bromo Cyclic Adenosine Monophosphate results in increased expression of STAR protein] (PMID 15713539)
- THRA mutant form inhibits the reaction [2,2',4,4'-tetrahydroxybenzophenone promotes the reaction [8-Bromo Cyclic Adenosine Monophosphate results in increased expression of STAR mRNA]] (PMID 21726595)
- Triiodothyronine inhibits the reaction [8-Bromo Cyclic Adenosine Monophosphate results in increased expression of STAR mRNA] (PMID 21726595)
- Valproic Acid inhibits the reaction [8-Bromo Cyclic Adenosine Monophosphate results in increased expression of STAR mRNA] (PMID 20732403)
- Valproic Acid inhibits the reaction [8-Bromo Cyclic Adenosine Monophosphate results in increased expression of STAR protein] (PMID 20732403)

Effects on cell and tissue processes:
- [NR5A1 protein co-treated with Tretinoin co-treated with 8-Bromo Cyclic Adenosine Monophosphate] results in increased Leydig cell differentiation, in Embryonic Stem Cells (PMID 22927073)
- 8-Bromo Cyclic Adenosine Monophosphate results in increased positive regulation of steroid biosynthetic process, in Leydig Cells, Cell Line (PMID 29560447)
- [8-Bromo Cyclic Adenosine Monophosphate results in increased positive regulation of steroid biosynthetic process] which results in increased chemical synthesis of 17-alpha-Hydroxyprogesterone, in Leydig Cells, Cell Line (PMID 29560447)
- [8-Bromo Cyclic Adenosine Monophosphate results in increased positive regulation of steroid biosynthetic process] which results in increased chemical synthesis of Androstenedione, in Leydig Cells, Cell Line (PMID 29560447)
- [8-Bromo Cyclic Adenosine Monophosphate results in increased positive regulation of steroid biosynthetic process] which results in increased chemical synthesis of Progesterone, in Leydig Cells, Cell Line (PMID 29560447)
- [8-Bromo Cyclic Adenosine Monophosphate results in increased positive regulation of steroid biosynthetic process] which results in increased chemical synthesis of Testosterone, in Leydig Cells, Cell Line (PMID 29560447)
- 8-Bromo Cyclic Adenosine Monophosphate results in increased progesterone biosynthetic process, in Leydig Cells, Cell Line, Tumor (PMID 24740604)
- Hydrocarbons, Chlorinated inhibits the reaction [8-Bromo Cyclic Adenosine Monophosphate results in increased progesterone biosynthetic process], in Leydig Cells, Cell Line, Tumor (PMID 24740604)
- 8-Bromo Cyclic Adenosine Monophosphate results in increased progesterone secretion, in Testis, Leydig Cells, Cell Line, Tumor (PMID 31132478)
- decabromobiphenyl ether inhibits the reaction [8-Bromo Cyclic Adenosine Monophosphate results in increased progesterone secretion], in Testis, Leydig Cells, Cell Line, Tumor (PMID 31132478)
